streptothricin hydrolase
KEGG ortholog K20816
Symbol: sttH
EC: 3.5.2.19

## Functional classification
- KEGG Orthology (KO) > Not Included in Pathway or Brite > Unclassified: metabolism > Enzymes with EC numbers
- Enzymes > 3. Hydrolases > 3.5  Acting on carbon-nitrogen bonds, other than peptide bonds > 3.5.2  In cyclic amides > 3.5.2.19  streptothricin hydrolase

## Cross-references
- COG: COG1335

## References
- Maruyama C and Hamano Y. The biological function of the bacterial isochorismatase-like hydrolase SttH. Biosci Biotechnol Biochem 73:2494-500 (2009) doi:10.1271/bbb.90499
